TAP1
Organism: Homo sapiens
Protein name: Antigen peptide transporter 1

Ligands in cell-cell communication lists:
- B2M (Beta-2-microglobulin): listed by NicheNet v2
- CALR (Calreticulin): listed by NicheNet v2